# CCDC102B
Type: protein
Organism: Homo sapiens
Identifier: Q68D86
Protein name: Coiled-coil domain-containing protein 102B

Curated causal relations that act on it:
1. CEP250 (Centrosome-associated protein CEP250) up-regulates the activity of CCDC102B by relocalization.
  Evidence (PMID 30404835): CCDC102B is recruited to the centrosome by C-Nap1 (also known as CEP250) and interacts with the centrosome linker components rootletin and LRRC45. CCDC102B decorates and facilitates the formation of rootletin filaments. Furthermore, CCDC102B is phosphorylated by Nek2A (an isoform encoded by NEK2) and is disassociated from the centrosome at the onset of mitosis.
2. NEK2 (Serine/threonine-protein kinase Nek2) down-regulates the activity of CCDC102B by phosphorylation.
  Evidence (PMID 30404835): CCDC102B is recruited to the centrosome by C-Nap1 (also known as CEP250) and interacts with the centrosome linker components rootletin and LRRC45. CCDC102B decorates and facilitates the formation of rootletin filaments. Furthermore, CCDC102B is phosphorylated by Nek2A (an isoform encoded by NEK2) and is disassociated from the centrosome at the onset of mitosis.